ARHGAP22 (Rho GTPase activating protein 22)
Signalling relations curated in SPIKE. Organism: Homo sapiens.

Member of: RhoGAPs (family)